# D-mycarose 3-C-methyltransferase
KEGG ortholog K15962
Symbol: mtmC

Reactions catalysed
  Premithramycin A2' + dTDP-D-mycarose <=> Premithramycin A3' + dTDP (R06718)

Pathways
  Biosynthesis of type II polyketide products (map01057)
  Metabolic pathways (map01100)
  Biosynthesis of secondary metabolites (map01110)

Cross-references
  RN: R06718

References
  Gonzalez A et al. The mtmVUC genes of the mithramycin gene cluster in Streptomyces argillaceus are involved in the biosynthesis of the sugar moieties. Mol Gen Genet 264:827-35 (2001) doi:10.1007/s004380000372
